BioModels MODEL2411040001: Nucleus Pulposus Regulatory Network

Publication: doi:10.1101/2024.09.18.613636

We have added and new protein

Compartments: Nucleus Pulposus Cell (size 1)

Species
- ACAN: initial 0.37454
- COL1A: initial 0.950714
- COL2A: initial 0.731994
- COL10A1: initial 0.598658
- IFN-γ: symbol IFN_gamma; initial 0.156019
- TNF: initial 0.155995
- IL-1α: symbol IL_1alpha; initial 0.0580836
- IL-1β: symbol IL_1beta; initial 0.866176
- IL-6: symbol IL_6; initial 0.601115
- IL-8: symbol IL_8; initial 0.708073
- IL-12A: symbol IL_12A; initial 0.0205845
- IL-17A: symbol IL_17A; initial 0.96991
- IL-18: symbol IL_18; initial 0.832443
- IL-1RA: symbol IL_1RA; initial 0.212339
- IL-4: symbol IL_4; initial 0.181825
- IL-10: symbol IL_10; initial 0.183405
- CCL: initial 0.304242
- CCL22: initial 0.524756
- TGF-β: symbol TGF_beta; initial 0.431945
- CCN2: initial 0.291229
- IGF1: initial 0.611853
- CSF2: initial 0.139494
- GDF5: initial 0.292145
- PGRN: initial 0.366362
- MMP1: initial 0.45607
- MMP2: initial 0.785176
- MMP3: initial 0.199674
- MMP9: initial 0.514234
- MMP13: initial 0.592415
- ADAMTS4/5: symbol ADAMTS4_5; initial 0.0464504
- TIMP1/2: symbol TIMP1_2; initial 0.607545
- TIMP3: initial 0.170524
- VEGF: initial 0.0650516

Rules and equations
- d(ACAN)/dt = (-exp(0.5 * h) + exp((-h) * ((1 + 5) / 5 * (IL_4 + IL_10 + TGF_beta + IGF1 + GDF5) / (1 + IL_4 + IL_10 + TGF_beta + IGF1 + GDF5) * (1 - (1 + 6) / 6 * (TNF + IL_1beta + IL_6 + IL_17A + IL_18 + MMP2) / (1 + TNF + IL_1beta + IL_6 + IL_17A + IL_18 + MMP2)) - 0.5))) / ((1 - exp(0.5 * h)) * (1 + exp((-h) * ((1 + 5) / 5 * (IL_4 + IL_10 + TGF_beta + IGF1 + GDF5) / (1 + IL_4 + IL_10 + TGF_beta + IGF1 + GDF5) * (1 - (1 + 6) / 6 * (TNF + IL_1beta + IL_6 + IL_17A + IL_18 + MMP2) / (1 + TNF + IL_1beta + IL_6 + IL_17A + IL_18 + MMP2)) - 0.5)))) - gamma * ACAN
- d(COL1A)/dt = (-exp(0.5 * h) + exp((-h) * ((1 + 1) / 1 * IL_1beta / (1 + IL_1beta) * (1 - (1 + 1) / 1 * TNF / (1 + TNF)) - 0.5))) / ((1 - exp(0.5 * h)) * (1 + exp((-h) * ((1 + 1) / 1 * IL_1beta / (1 + IL_1beta) * (1 - (1 + 1) / 1 * TNF / (1 + TNF)) - 0.5)))) - gamma * COL1A
- d(COL2A)/dt = (-exp(0.5 * h) + exp((-h) * ((1 + 5) / 5 * (IL_4 + IL_10 + TGF_beta + IGF1 + GDF5) / (1 + IL_4 + IL_10 + TGF_beta + IGF1 + GDF5) * (1 - (1 + 5) / 5 * (TNF + IL_1beta + IL_6 + IL_17A + IL_18) / (1 + TNF + IL_1beta + IL_6 + IL_17A + IL_18)) - 0.5))) / ((1 - exp(0.5 * h)) * (1 + exp((-h) * ((1 + 5) / 5 * (IL_4 + IL_10 + TGF_beta + IGF1 + GDF5) / (1 + IL_4 + IL_10 + TGF_beta + IGF1 + GDF5) * (1 - (1 + 5) / 5 * (TNF + IL_1beta + IL_6 + IL_17A + IL_18) / (1 + TNF + IL_1beta + IL_6 + IL_17A + IL_18)) - 0.5)))) - gamma * COL2A
- d(COL10A1)/dt = (-exp(0.5 * h) + exp((-h) * ((1 + 1) / 1 * IL_1beta / (1 + IL_1beta) * (1 - (1 + 1) / 1 * IL_10 / (1 + IL_10)) - 0.5))) / ((1 - exp(0.5 * h)) * (1 + exp((-h) * ((1 + 1) / 1 * IL_1beta / (1 + IL_1beta) * (1 - (1 + 1) / 1 * IL_10 / (1 + IL_10)) - 0.5)))) - gamma * COL10A1
- d(IFN_gamma)/dt = (-exp(0.5 * h) + exp((-h) * ((1 + 1) / 1 * IL_1beta / (1 + IL_1beta) * (1 - (1 + 1) / 1 * IL_4 / (1 + IL_4)) - 0.5))) / ((1 - exp(0.5 * h)) * (1 + exp((-h) * ((1 + 1) / 1 * IL_1beta / (1 + IL_1beta) * (1 - (1 + 1) / 1 * IL_4 / (1 + IL_4)) - 0.5)))) - gamma * IFN_gamma
- d(TNF)/dt = (-exp(0.5 * h) + exp((-h) * ((1 + 3) / 3 * (IL_1beta + IL_6 + IL_17A) / (1 + IL_1beta + IL_6 + IL_17A) * (1 - (1 + 5) / 5 * (IL_4 + IL_10 + TGF_beta + GDF5 + TIMP3) / (1 + IL_4 + IL_10 + TGF_beta + GDF5 + TIMP3)) - 0.5))) / ((1 - exp(0.5 * h)) * (1 + exp((-h) * ((1 + 3) / 3 * (IL_1beta + IL_6 + IL_17A) / (1 + IL_1beta + IL_6 + IL_17A) * (1 - (1 + 5) / 5 * (IL_4 + IL_10 + TGF_beta + GDF5 + TIMP3) / (1 + IL_4 + IL_10 + TGF_beta + GDF5 + TIMP3)) - 0.5)))) - gamma * TNF
- d(IL_1alpha)/dt = (-exp(0.5 * h) + exp((-h) * ((1 + 1) / 1 * IL_1beta / (1 + IL_1beta) * (1 - (1 + 2) / 2 * (IL_4 + IL_10) / (1 + IL_4 + IL_10)) - 0.5))) / ((1 - exp(0.5 * h)) * (1 + exp((-h) * ((1 + 1) / 1 * IL_1beta / (1 + IL_1beta) * (1 - (1 + 2) / 2 * (IL_4 + IL_10) / (1 + IL_4 + IL_10)) - 0.5)))) - gamma * IL_1alpha
- d(IL_1beta)/dt = (-exp(0.5 * h) + exp((-h) * ((1 + 3) / 3 * (TNF + IL_1beta + IL_17A) / (1 + TNF + IL_1beta + IL_17A) * (1 - (1 + 4) / 4 * (IL_4 + IL_10 + TGF_beta + GDF5) / (1 + IL_4 + IL_10 + TGF_beta + GDF5)) - 0.5))) / ((1 - exp(0.5 * h)) * (1 + exp((-h) * ((1 + 3) / 3 * (TNF + IL_1beta + IL_17A) / (1 + TNF + IL_1beta + IL_17A) * (1 - (1 + 4) / 4 * (IL_4 + IL_10 + TGF_beta + GDF5) / (1 + IL_4 + IL_10 + TGF_beta + GDF5)) - 0.5)))) - gamma * IL_1beta
- d(IL_6)/dt = (-exp(0.5 * h) + exp((-h) * ((1 + 7) / 7 * (TNF + IL_1beta + IL_6 + IL_8 + IL_17A + IL_18 + IL_4) / (1 + TNF + IL_1beta + IL_6 + IL_8 + IL_17A + IL_18 + IL_4) * (1 - (1 + 1) / 1 * IL_10 / (1 + IL_10)) - 0.5))) / ((1 - exp(0.5 * h)) * (1 + exp((-h) * ((1 + 7) / 7 * (TNF + IL_1beta + IL_6 + IL_8 + IL_17A + IL_18 + IL_4) / (1 + TNF + IL_1beta + IL_6 + IL_8 + IL_17A + IL_18 + IL_4) * (1 - (1 + 1) / 1 * IL_10 / (1 + IL_10)) - 0.5)))) - gamma * IL_6
- d(IL_8)/dt = (-exp(0.5 * h) + exp((-h) * ((1 + 4) / 4 * (TNF + IL_1beta + IL_6 + IL_17A) / (1 + TNF + IL_1beta + IL_6 + IL_17A) * (1 - (1 + 3) / 3 * (IL_6 + IL_4 + IL_10) / (1 + IL_6 + IL_4 + IL_10)) - 0.5))) / ((1 - exp(0.5 * h)) * (1 + exp((-h) * ((1 + 4) / 4 * (TNF + IL_1beta + IL_6 + IL_17A) / (1 + TNF + IL_1beta + IL_6 + IL_17A) * (1 - (1 + 3) / 3 * (IL_6 + IL_4 + IL_10) / (1 + IL_6 + IL_4 + IL_10)) - 0.5)))) - gamma * IL_8
- d(IL_12A)/dt = (-exp(0.5 * h) + exp((-h) * ((1 + 1) / 1 * IL_17A / (1 + IL_17A) * (1 - (1 + 3) / 3 * (IL_1beta + IL_4 + IL_10) / (1 + IL_1beta + IL_4 + IL_10)) - 0.5))) / ((1 - exp(0.5 * h)) * (1 + exp((-h) * ((1 + 1) / 1 * IL_17A / (1 + IL_17A) * (1 - (1 + 3) / 3 * (IL_1beta + IL_4 + IL_10) / (1 + IL_1beta + IL_4 + IL_10)) - 0.5)))) - gamma * IL_12A
- d(IL_17A)/dt = (-exp(0.5 * h) + exp((-h) * ((1 + 1) / 1 * TNF / (1 + TNF) * (1 - (1 + 4) / 4 * (IL_1beta + IL_4 + IL_10 + PGRN) / (1 + IL_1beta + IL_4 + IL_10 + PGRN)) - 0.5))) / ((1 - exp(0.5 * h)) * (1 + exp((-h) * ((1 + 1) / 1 * TNF / (1 + TNF) * (1 - (1 + 4) / 4 * (IL_1beta + IL_4 + IL_10 + PGRN) / (1 + IL_1beta + IL_4 + IL_10 + PGRN)) - 0.5)))) - gamma * IL_17A
- d(IL_18)/dt = (-exp(0.5 * h) + exp((-h) * ((1 + 1) / 1 * IL_1beta / (1 + IL_1beta) * (1 - (1 + 2) / 2 * (IL_4 + IL_10) / (1 + IL_4 + IL_10)) - 0.5))) / ((1 - exp(0.5 * h)) * (1 + exp((-h) * ((1 + 1) / 1 * IL_1beta / (1 + IL_1beta) * (1 - (1 + 2) / 2 * (IL_4 + IL_10) / (1 + IL_4 + IL_10)) - 0.5)))) - gamma * IL_18
- d(IL_1RA)/dt = (-exp(0.5 * h) + exp((-h) * ((1 + 1) / 1 * IL_1beta / (1 + IL_1beta) - 0.5))) / ((1 - exp(0.5 * h)) * (1 + exp((-h) * ((1 + 1) / 1 * IL_1beta / (1 + IL_1beta) - 0.5)))) - gamma * IL_1RA
- d(IL_4)/dt = (-exp(0.5 * h) + exp((-h) * ((1 + 2) / 2 * (IL_1beta + TGF_beta) / (1 + IL_1beta + TGF_beta) * (1 - (1 + 1) / 1 * IL_17A / (1 + IL_17A)) - 0.5))) / ((1 - exp(0.5 * h)) * (1 + exp((-h) * ((1 + 2) / 2 * (IL_1beta + TGF_beta) / (1 + IL_1beta + TGF_beta) * (1 - (1 + 1) / 1 * IL_17A / (1 + IL_17A)) - 0.5)))) - gamma * IL_4
- d(IL_10)/dt = (-exp(0.5 * h) + exp((-h) * ((1 + 4) / 4 * (IL_1beta + IL_17A + IL_4 + PGRN) / (1 + IL_1beta + IL_17A + IL_4 + PGRN) - 0.5))) / ((1 - exp(0.5 * h)) * (1 + exp((-h) * ((1 + 4) / 4 * (IL_1beta + IL_17A + IL_4 + PGRN) / (1 + IL_1beta + IL_17A + IL_4 + PGRN) - 0.5)))) - gamma * IL_10
- d(CCL)/dt = (-exp(0.5 * h) + exp((-h) * ((1 + 3) / 3 * (TNF + IL_1beta + IL_17A) / (1 + TNF + IL_1beta + IL_17A) * (1 - (1 + 3) / 3 * (IL_4 + IL_10 + TGF_beta) / (1 + IL_4 + IL_10 + TGF_beta)) - 0.5))) / ((1 - exp(0.5 * h)) * (1 + exp((-h) * ((1 + 3) / 3 * (TNF + IL_1beta + IL_17A) / (1 + TNF + IL_1beta + IL_17A) * (1 - (1 + 3) / 3 * (IL_4 + IL_10 + TGF_beta) / (1 + IL_4 + IL_10 + TGF_beta)) - 0.5)))) - gamma * CCL
- d(CCL22)/dt = (-exp(0.5 * h) + exp((-h) * ((1 + 1) / 1 * IL_4 / (1 + IL_4) * (1 - (1 + 2) / 2 * (IL_1beta + IL_10) / (1 + IL_1beta + IL_10)) - 0.5))) / ((1 - exp(0.5 * h)) * (1 + exp((-h) * ((1 + 1) / 1 * IL_4 / (1 + IL_4) * (1 - (1 + 2) / 2 * (IL_1beta + IL_10) / (1 + IL_1beta + IL_10)) - 0.5)))) - gamma * CCL22
- d(TGF_beta)/dt = (-exp(0.5 * h) + exp((-h) * (1 - (1 + 2) / 2 * (TNF + IL_1beta) / (1 + TNF + IL_1beta) - 0.5))) / ((1 - exp(0.5 * h)) * (1 + exp((-h) * (1 - (1 + 2) / 2 * (TNF + IL_1beta) / (1 + TNF + IL_1beta) - 0.5)))) - gamma * TGF_beta
- d(CCN2)/dt = (-exp(0.5 * h) + exp((-h) * ((1 + 1) / 1 * TGF_beta / (1 + TGF_beta) - 0.5))) / ((1 - exp(0.5 * h)) * (1 + exp((-h) * ((1 + 1) / 1 * TGF_beta / (1 + TGF_beta) - 0.5)))) - gamma * CCN2
- d(IGF1)/dt = (-exp(0.5 * h) + exp((-h) * ((1 + 1) / 1 * IL_4 / (1 + IL_4) * (1 - (1 + 2) / 2 * (IL_1beta + IL_6) / (1 + IL_1beta + IL_6)) - 0.5))) / ((1 - exp(0.5 * h)) * (1 + exp((-h) * ((1 + 1) / 1 * IL_4 / (1 + IL_4) * (1 - (1 + 2) / 2 * (IL_1beta + IL_6) / (1 + IL_1beta + IL_6)) - 0.5)))) - gamma * IGF1
- d(CSF2)/dt = (-exp(0.5 * h) + exp((-h) * ((1 + 1) / 1 * IL_1beta / (1 + IL_1beta) * (1 - (1 + 1) / 1 * IL_10 / (1 + IL_10)) - 0.5))) / ((1 - exp(0.5 * h)) * (1 + exp((-h) * ((1 + 1) / 1 * IL_1beta / (1 + IL_1beta) * (1 - (1 + 1) / 1 * IL_10 / (1 + IL_10)) - 0.5)))) - gamma * CSF2
- d(GDF5)/dt = (-exp(0.5 * h) + exp((-h) * (1 - (1 + 1) / 1 * IL_1beta / (1 + IL_1beta) - 0.5))) / ((1 - exp(0.5 * h)) * (1 + exp((-h) * (1 - (1 + 1) / 1 * IL_1beta / (1 + IL_1beta) - 0.5)))) - gamma * GDF5
- d(PGRN)/dt = (-exp(0.5 * h) + exp((-h) * (0 - 0.5))) / ((1 - exp(0.5 * h)) * (1 + exp((-h) * (0 - 0.5)))) - gamma * PGRN
- d(MMP1)/dt = (-exp(0.5 * h) + exp((-h) * ((1 + 5) / 5 * (TNF + IL_1beta + IL_17A + IL_18 + MMP3) / (1 + TNF + IL_1beta + IL_17A + IL_18 + MMP3) * (1 - (1 + 2) / 2 * (TGF_beta + TIMP1_2) / (1 + TGF_beta + TIMP1_2)) - 0.5))) / ((1 - exp(0.5 * h)) * (1 + exp((-h) * ((1 + 5) / 5 * (TNF + IL_1beta + IL_17A + IL_18 + MMP3) / (1 + TNF + IL_1beta + IL_17A + IL_18 + MMP3) * (1 - (1 + 2) / 2 * (TGF_beta + TIMP1_2) / (1 + TGF_beta + TIMP1_2)) - 0.5)))) - gamma * MMP1
- d(MMP2)/dt = (-exp(0.5 * h) + exp((-h) * ((1 + 2) / 2 * (IL_1beta + TIMP1_2) / (1 + IL_1beta + TIMP1_2) * (1 - (1 + 2) / 2 * (TGF_beta + IGF1) / (1 + TGF_beta + IGF1)) - 0.5))) / ((1 - exp(0.5 * h)) * (1 + exp((-h) * ((1 + 2) / 2 * (IL_1beta + TIMP1_2) / (1 + IL_1beta + TIMP1_2) * (1 - (1 + 2) / 2 * (TGF_beta + IGF1) / (1 + TGF_beta + IGF1)) - 0.5)))) - gamma * MMP2
- d(MMP3)/dt = (-exp(0.5 * h) + exp((-h) * ((1 + 5) / 5 * (TNF + IL_1beta + IL_6 + IL_17A + IL_18) / (1 + TNF + IL_1beta + IL_6 + IL_17A + IL_18) * (1 - (1 + 8) / 8 * (IL_1RA + IL_4 + TGF_beta + CCN2 + IGF1 + GDF5 + TIMP1_2 + TIMP3) / (1 + IL_1RA + IL_4 + TGF_beta + CCN2 + IGF1 + GDF5 + TIMP1_2 + TIMP3)) - 0.5))) / ((1 - exp(0.5 * h)) * (1 + exp((-h) * ((1 + 5) / 5 * (TNF + IL_1beta + IL_6 + IL_17A + IL_18) / (1 + TNF + IL_1beta + IL_6 + IL_17A + IL_18) * (1 - (1 + 8) / 8 * (IL_1RA + IL_4 + TGF_beta + CCN2 + IGF1 + GDF5 + TIMP1_2 + TIMP3) / (1 + IL_1RA + IL_4 + TGF_beta + CCN2 + IGF1 + GDF5 + TIMP1_2 + TIMP3)) - 0.5)))) - gamma * MMP3
- d(MMP9)/dt = (-exp(0.5 * h) + exp((-h) * ((1 + 3) / 3 * (TNF + MMP1 + MMP2) / (1 + TNF + MMP1 + MMP2) * (1 - (1 + 1) / 1 * TGF_beta / (1 + TGF_beta)) - 0.5))) / ((1 - exp(0.5 * h)) * (1 + exp((-h) * ((1 + 3) / 3 * (TNF + MMP1 + MMP2) / (1 + TNF + MMP1 + MMP2) * (1 - (1 + 1) / 1 * TGF_beta / (1 + TGF_beta)) - 0.5)))) - gamma * MMP9
- d(MMP13)/dt = (-exp(0.5 * h) + exp((-h) * ((1 + 6) / 6 * (IFN_gamma + TNF + IL_1beta + IL_6 + IL_8 + IL_18) / (1 + IFN_gamma + TNF + IL_1beta + IL_6 + IL_8 + IL_18) * (1 - (1 + 4) / 4 * (IL_1RA + TGF_beta + CCN2 + TIMP1_2) / (1 + IL_1RA + TGF_beta + CCN2 + TIMP1_2)) - 0.5))) / ((1 - exp(0.5 * h)) * (1 + exp((-h) * ((1 + 6) / 6 * (IFN_gamma + TNF + IL_1beta + IL_6 + IL_8 + IL_18) / (1 + IFN_gamma + TNF + IL_1beta + IL_6 + IL_8 + IL_18) * (1 - (1 + 4) / 4 * (IL_1RA + TGF_beta + CCN2 + TIMP1_2) / (1 + IL_1RA + TGF_beta + CCN2 + TIMP1_2)) - 0.5)))) - gamma * MMP13
- d(ADAMTS4_5)/dt = (-exp(0.5 * h) + exp((-h) * ((1 + 4) / 4 * (TNF + IL_1beta + IL_6 + VEGF) / (1 + TNF + IL_1beta + IL_6 + VEGF) * (1 - (1 + 3) / 3 * (IL_1RA + TGF_beta + TIMP3) / (1 + IL_1RA + TGF_beta + TIMP3)) - 0.5))) / ((1 - exp(0.5 * h)) * (1 + exp((-h) * ((1 + 4) / 4 * (TNF + IL_1beta + IL_6 + VEGF) / (1 + TNF + IL_1beta + IL_6 + VEGF) * (1 - (1 + 3) / 3 * (IL_1RA + TGF_beta + TIMP3) / (1 + IL_1RA + TGF_beta + TIMP3)) - 0.5)))) - gamma * ADAMTS4_5
- d(TIMP1_2)/dt = (-exp(0.5 * h) + exp((-h) * ((1 + 4) / 4 * (IL_6 + IL_10 + TGF_beta + IGF1) / (1 + IL_6 + IL_10 + TGF_beta + IGF1) * (1 - (1 + 1) / 1 * TNF / (1 + TNF)) - 0.5))) / ((1 - exp(0.5 * h)) * (1 + exp((-h) * ((1 + 4) / 4 * (IL_6 + IL_10 + TGF_beta + IGF1) / (1 + IL_6 + IL_10 + TGF_beta + IGF1) * (1 - (1 + 1) / 1 * TNF / (1 + TNF)) - 0.5)))) - gamma * TIMP1_2
- d(TIMP3)/dt = (-exp(0.5 * h) + exp((-h) * ((1 + 1) / 1 * TGF_beta / (1 + TGF_beta) * (1 - (1 + 1) / 1 * IL_17A / (1 + IL_17A)) - 0.5))) / ((1 - exp(0.5 * h)) * (1 + exp((-h) * ((1 + 1) / 1 * TGF_beta / (1 + TGF_beta) * (1 - (1 + 1) / 1 * IL_17A / (1 + IL_17A)) - 0.5)))) - gamma * TIMP3
- d(VEGF)/dt = (-exp(0.5 * h) + exp((-h) * ((1 + 6) / 6 * (IL_1beta + IL_6 + IL_17A + MMP3 + MMP13 + ADAMTS4_5) / (1 + IL_1beta + IL_6 + IL_17A + MMP3 + MMP13 + ADAMTS4_5) * (1 - (1 + 1) / 1 * TIMP3 / (1 + TIMP3)) - 0.5))) / ((1 - exp(0.5 * h)) * (1 + exp((-h) * ((1 + 6) / 6 * (IL_1beta + IL_6 + IL_17A + MMP3 + MMP13 + ADAMTS4_5) / (1 + IL_1beta + IL_6 + IL_17A + MMP3 + MMP13 + ADAMTS4_5) * (1 - (1 + 1) / 1 * TIMP3 / (1 + TIMP3)) - 0.5)))) - gamma * VEGF

Parameters
gamma = 1 second; h = 10